24-methylenelophenol,ferrocytochrome-b5:oxygen oxidoreductase
KEGG reaction R12372

[Equation]
24-Methylenelophenol + 2 Ferrocytochrome b5 + Oxygen + 2 H+ <=> 4alpha-(Hydroxymethyl)ergosta-7,24(24(1))-dien-3beta-ol + 2 Ferricytochrome b5 + H2O

[Compounds]
- H2O (C00001, H2O)
- Oxygen (C00007, O2)
- H+ (C00080, H)
- Ferricytochrome b5 (C00996)
- Ferrocytochrome b5 (C00999)
- 24-Methylenelophenol (C11522, C29H48O)
- 4alpha-(Hydroxymethyl)ergosta-7,24(24(1))-dien-3beta-ol (C22117, C29H48O2)

[Substrate-product pairs]
- 24-Methylenelophenol / 4alpha-(Hydroxymethyl)ergosta-7,24(24(1))-dien-3beta-ol (RC03228)

[Enzymes]
- plant 4alpha-monomethylsterol monooxygenase (EC 1.14.18.11)

[Comment]
- the first step of three-step reaction (see R12378, R12372+R12373+R12374)
